HCST: innate immunity interactions
Curated in InnateDB. Organism: Homo sapiens.

Complex of 3 interactors (physical association). anti tag coimmunoprecipitation, PMID 20890284
HCST interacts with KLRK1 (physical association). anti tag coimmunoprecipitation, PMID 20890284; affinity chromatography technology, PMID 10426994